The Synthetic Chloride Transporters (SClTr) Family (TC 1.D.322)
============================================================

Transporter Classification Database family. Class 1: Channels/Pores; subclass 1.D: Non-Ribosomally Synthesized Channels.

The Synthetic Chloride Transporters (SClTr) Family The development of synthetic compounds capable of transporting chloride anions across biological membranes has been productive. Progress was driven by the desire to develop treatments for chloride transport related diseases (e.g., cystic fibrosis), cancer or bacterial infections. Chowdhury et al. 2025 used high-throughput screening and machine learning to identify novel scaffolds, and to find the molecular features needed to achieve potent chloride transport that can be generalized across diverse chemotypes. 1894 compounds were tested, 59 of which had confirmed transmembrane chloride transport ability. A machine learning (ML) binary classification model indicated that MolLog P is the most important feature to predict transport ability, but it is not sufficient by itself. The best ML model was able to identify potential chloride transporters from the DrugBank database, and the predictions were experimentally validated (Chowdhury et al. 2025). These insights provide other researchers with guidelines to develop ever more potent chloride transporters.